A compound

Properties
- Formula: C10H14O
- Exact mass: 150.1045
- Mol weight: 150.22

Reactions
- this compound + NAD+ <=> 4-Isopropylbenzaldehyde + NADH + H+ (R05232)
- p-Cymene + Oxygen + 2 Reduced ferredoxin + 2 H+ <=> this compound + 2 Oxidized ferredoxin + H2O (R05266, EC 1.14.15.25)

Pathways
- Xylene degradation (map00622)
- Metabolic pathways (map01100)
- Microbial metabolism in diverse environments (map01120)
- Degradation of aromatic compounds (map01220)

Modules
- Cymene degradation, p-cymene => p-cumate (M00419)

Classification
- Phytochemical compounds > Terpenoids > Monoterpenoids (C10) > Cyclic monoterpenes

This compound is p-Cumic alcohol.
KEGG compound C06576
Also called: 4-Isopropylbenzyl alcohol

Cross-references
- CAS: 536-60-7
- PubChem: 8805
- KNApSAcK: C00032864
- NIKKAJI: J6.353C
